# TOMM7
Organism: Homo sapiens
Identifier: Q9P0U1
Protein name: Mitochondrial import receptor subunit TOM7 homolog

Regulation collected from pathway and interaction resources:
- Binding partners, no direction known: TOMM22 [HINT, HPRD, SPIKE; PMID 12198123, 17145710]; TOMM40 [HINT, HPRD, SPIKE; PMID 33083003, 33846286, 35733257, 12198123, 17145710]

Intercellular roles and location: intracellular, transmembrane, transmembrane predicted